MNXR193177: reaction in the MetaNetX namespace

Reaction: a 1-hydroxy-3-oxo-steroid + Acceptor = a steroid 1,3-dione + a reduced two electron carrier
Not balanced or not checked.
Compounds:
- a 1-hydroxy-3-oxo-steroid (MNXM1133762; metacycM:1-Hydroxy-3-Oxo-Steroids), C19H29O2*, charge 0, SMILES [*]C1CCC2C3CCC4CC(=O)CC(O)C4(C)C3CCC12C
- Acceptor (MNXM8975; keggC:C00028)
- a steroid 1,3-dione (MNXM1134807; metacycM:Steroid-13-Dione), C19H27O2*, charge 0, SMILES [*]C1CCC2C3CCC4CC(=O)CC(=O)C4(C)C3CCC12C
- a reduced two electron carrier (MNXM36; metacycM:Donor-H2), H4*, charge 0, SMILES [H][*]([H])([H])[H]

The same reaction in each source database:
- MetaCyc RXN-21499: a 1-hydroxy-3-oxo-steroid + an oxidized electron carrier => a steroid 1,3-dione + a reduced two electron carrier
